pH-regulated antigen
KEGG ortholog K29060
Symbol: PRA1, ASPF2
